A KEGG ortholog group

The ortholog described above: iron---cytochrome-c reductase
KEGG ortholog K28382
Symbol: mtrC, omcB
EC: 1.16.2.1
